# Fumagillin dodecapentaenoate synthase (gene AF370, UniProt Q4WAY3, HMDBP12159); also called Fumagillin biosynthesis polyketide synthase, Fma-PKS

Organism: Aspergillus fumigatus Af293
EC: 2.3.1.-
Specific function: Dodecapentaenoate synthase; part of the gene cluster that mediates the biosynthesis of fumagillin, a meroterpenoid that has numerous biological activities including irreversible inhibition of human type 2 methionine aminopeptidase (METAP2) (PubMed:23488861, PubMed:24568283). The pathway begins with the conversion of farnesyl pyrophosphate (FPP) to beta-trans-bergamotene by the membrane-bound beta-trans-bergamotene synthase af520 (PubMed:23488861). The initial oxidation of beta-trans-bergamotene by the multifunctional cytochrome P450 monooxygenase af510 involves C-H hydroxylation at the bridgehead C5 position to yield 5R-hydroxyl-beta-trans-bergamotene (PubMed:24568283). Subsequently, a four electron oxidation initiated at C-9 coupled to cleavage of the cyclobutane C5-C8 bond of the bicyclo[3.1.1] core yields the epoxyketone intermediate 5-keto-cordycol (PubMed:24568283). An additional epoxidation reaction also catalyzed by af510 then furnishes the characteristic bisepoxide ketone 5-keto-demethoxyfumagillol (PubMed:24568283). 5-keto-demethoxyfumagillol is then subjected to successive C-6 hydroxylation and O-methylation by the dioxygenase af480 and O-methyltransferase af390-400, respectively, to yield 5-keto-fumagillol, which is then stereoselectively reduced by the keto-reductase af490 to 5R-hydroxy-seco-sesquiterpene (PubMed:24568283). The next step is the polyketide transferase af380-catalyzed transfer of a dodecapentaenoyl group synthesized by the polyketide synthase af370 onto 5R-hydroxy-seco-sesquiterpene which leads to the production of prefumagillin (PubMed:24568283). Finally, oxidative cleavage by the monooxygenase af470 converts prefumagillin to fumagillin (PubMed:24568283).
Domains: Acyl_transf_1 (PF00698), ketoacyl-synt (PF00109), Ketoacyl-synt_C (PF02801), KR (PF08659), PP-binding (PF00550), PS-DH (PF14765), KAsynt_C_assoc (PF16197)

## Associated metabolites
fumagillin; Cyclobutane

## Pathways
terpenoid biosynthesis

## Gene Ontology
Biological process: fatty acid biosynthetic process; terpenoid biosynthetic process
Molecular function: phosphopantetheine binding; 3-oxoacyl-[acyl-carrier-protein] synthase activity; oxidoreductase activity

## References
PMID 12075057, PMID 24568283, PMID 16372009, PMID 14913169, PMID 9177176, PMID 18209961, PMID 23488861, PMID 24116213, PMID 24082142